Kinetic measurements of one enzymatic reaction
Medicago sativa: naringenin-chalcone synthase (EC 2.3.1.74), CHS2 (P30074). Source: Expanding the biosynthetic repertoire of plant type III polyketide synthases by altering starter molecule specificity (PMID 11959984).
  forward direction; recombinant; pH 7, 25 °C; kcat/Km(3-Coumaroyl-CoA) 1.296e+04 M^-1 s^-1, concentration(Malonyl-CoA) 0.0005 M, Km(3-Coumaroyl-CoA) 4.5e-06 M, kcat 0.05833 s^-1, concentration(3-Coumaroyl-CoA) 5e-07 to 0.00018 M
  forward direction

Reaction: 4 Coenzyme A + 3 Malonyl-CoA + 3-Coumaroyl-CoA <-> 3 CO2 + 5,7,3'-Trihydroxyflavanone (SABIO-RK)